Causal activity model. Organism: Saccharomyces cerevisiae S288C.

1. glutathione-disulfide reductase (NADPH) activity, enabled by GLR1 [automatically integrated combinatorial: GO_REF:0000123]
   hydron + NADPH(4-) + glutathione disulfide(2-) => glutathionate(1-) + NADP(3-) [GO_REF:0000123]
   occurs in: cytosol [GO_REF:0000123]
   part of: glutathione metabolic process [GO_REF:0000123]
   provides input for step 2 (molecular event) [automatically integrated combinatorial: GO_REF:0000123]
2. 
   glutathionate(1-) => glutathione disulfide(2-) [GO_REF:0000123]
   occurs in: cytosol [GO_REF:0000123]
   part of: glutathione metabolic process [GO_REF:0000123]
   provides input for step 1 (GLR1 glutathione-disulfide reductase (NADPH) activity) [automatically integrated combinatorial: GO_REF:0000123]

Gene products: GLR1

Model: glutathione-glutaredoxin system